A compound

[Properties]
  Formula: C14H10Cl2NO2. Na
  Exact mass: 316.9986
  Mol weight: 318.13

This compound is Meclofenamate sodium.
KEGG compound C02996
Also called: Meclofenamic acid sodium salt

[Comment]
  Same as: D08162

[Cross-references]
  CAS: 6385-02-0
  PubChem: 5905
  NIKKAJI: J8.403D
